Quantitative proteomics profiling reveals activation of mTOR pathway in trastuzumab resistance
Quantitative proteomics profiling reveals activation of mTOR pathway in trastuzumab resistance. Wenhu Liu, et al. Oncotarget. 2017 Jul 11;8(28):45793-45806. PMC5542228, F5

(A) Network of all identified proteins associated with mTOR pathway in our dataset. (B) Network of differentially expressed proteins in mTOR pathway. Red nodes represent up-regulated proteins and blue nodes represent down-regulated ones. Width of edges and data represent the interaction confidence score. (C) Diseases associated with differentially expressed proteins in mTOR pathway based on enrichment analysis in Web Gestalt. (D) KEGG analysis identified signaling pathways associated mTOR pathway proteins differentially expressed in T-R cells.

Candidate Homo sapiens genes, from OCR of the figure and alias matching: RPTOR, EIF4EBP1, EIF4E2, RPS6KA1, RICTOR, EIF4B, RPS6KA3, RPS6KB2, MTOR, RPS6KA4, RPS6, AKT2, PRKAA2, RPS6KB1, PIK3CA, PDPK1, CAB39, MLST8
